Compound: Benzo[a]pyrene-cis-7,8-dihydrodiol
KEGG compound C18275

Properties
- Formula: C20H14O2
- Exact mass: 286.0994
- Mol weight: 286.32

Reactions
- Benzo[a]pyrene + Oxygen + NADH + H+ <=> Benzo[a]pyrene-cis-7,8-dihydrodiol + NAD+ (R09160, EC 1.14.12.-)
- Benzo[a]pyrene-cis-7,8-dihydrodiol + Oxygen <=> cis-4-(7-Hydroxtpyren-8-yl)-2-oxobut-3-enoate (R09182)

Pathways
- Polycyclic aromatic hydrocarbon degradation (map00624)
- Microbial metabolism in diverse environments (map01120)

Cross-references
- PubChem: 103061457
